PdxR regulon
Staphylococcus saprophyticus subsp. saprophyticus ATCC 15305, RegPrecise 3

Biological process: Pyridoxine biosynthesis
Effector: Pyridoxal-5-phosphate
Regulator family: GntR/MocR
Regulator locus tag: SSP2238
Regulog: PdxR - Staphylococcaceae
Regulator type: Transcription factor
Regulation mode: activator
Size: 2 genes in 1 operons
Method: comparative genomics reconstruction; positions are relative to the first gene's start codon

Regulated operons:
Operon pdxS-pdxT
  Site: TCTGACCC-(16)-ATTGTACC-(7)-ATACCAGT at -96 (score 10.4)
  pdxS (SSP2237): Pyridoxine biosynthesis glutamine amidotransferase, synthase subunit (EC 2.4.2.-)
  pdxT (SSP2236): Pyridoxine biosynthesis glutamine amidotransferase, glutaminase subunit (EC 2.4.2.-)
